diethyl 2-((3-dimethylcarbamoyl-4-((4'-trifluoromethylbiphenyl-2-carbonyl)amino)phenyl)acetyloxymethyl)-2-phenylmalonate
Homo sapiens, Comparative Toxicogenomics Database, MeSH C556241

Diethyl 2-((3-dimethylcarbamoyl-4-((4'-trifluoromethylbiphenyl-2-carbonyl)amino)phenyl)acetyloxymethyl)-2-phenylmalonate results in decreased secretion of protein:
- APOB (PMID 20974698)

Diethyl 2-((3-dimethylcarbamoyl-4-((4'-trifluoromethylbiphenyl-2-carbonyl)amino)phenyl)acetyloxymethyl)-2-phenylmalonate results in decreased activity of protein:
- MTTP (PMID 20974698)
